Tretinoin (part 11 of 15)
Homo sapiens, Comparative Toxicogenomics Database, MeSH D014212

- [Tretinoin co-treated with TGFB1 protein] results in increased abundance of Reactive Oxygen Species (PMID 16242776)
- TGFB3 protein inhibits the reaction [Tretinoin results in decreased expression of TNC] (PMID 24374174)
- 2-bromopalmitate promotes the reaction [Tretinoin results in increased expression of TGM2 mRNA] (PMID 30076181)
- 4-(5,6,7,8-tetrahydro-5,5,8,8-tetramethyl-2-anthracenyl)benzoic acid inhibits the reaction [Tretinoin results in increased expression of TGM2 mRNA] (PMID 9516142)
- AGN 193109 inhibits the reaction [Tretinoin results in increased expression of TGM2 protein] (PMID 16158052)
- Arsenic Trioxide inhibits the reaction [Tretinoin results in increased expression of TGM2 mRNA] (PMID 37446117)
- Arsenic Trioxide inhibits the reaction [Tretinoin results in increased expression of TGM2 protein] (PMID 11133770, 37446117, 9450572)
- Butyrates inhibits the reaction [Tetrachlorodibenzodioxin inhibits the reaction [Tretinoin results in increased expression of TGM2 mRNA]] (PMID 10910994)
- CD 2425 promotes the reaction [Tretinoin results in increased expression of TGM2 mRNA] (PMID 9516142)
- [Hemin co-treated with Tretinoin] affects the localization of TGM2 protein (PMID 15556610)
- Tetrachlorodibenzodioxin inhibits the reaction [Tretinoin results in increased expression of TGM2 mRNA] (PMID 10910994, 12075115)
- TGM2 protein affects the susceptibility to Tretinoin (PMID 37446117)
- Thiophenes analog promotes the reaction [Tretinoin results in increased expression of TGM2 mRNA] (PMID 16140955)
- Tretinoin results in increased expression of and results in increased activity of TGM2 protein (PMID 16158929)
- nickel chloride inhibits the reaction [Tretinoin results in increased expression of TH protein] (PMID 25614230)
- [Tretinoin co-treated with Tetradecanoylphorbol Acetate] results in increased expression of TH protein (PMID 24101030)
- [Tretinoin co-treated with VDR protein] results in increased expression of TH protein (PMID 26210580)
- Arsenic Trioxide inhibits the reaction [Tretinoin results in increased expression of THBD mRNA] (PMID 10803529)
- Arsenic Trioxide inhibits the reaction [Tretinoin results in increased expression of THBD protein] (PMID 10803529)
- Tretinoin inhibits the reaction [Triiodothyronine results in increased activity of THRB protein] (PMID 31077750)
- [sodium arsenite co-treated with Tretinoin] results in increased expression of THY1 protein (PMID 39571964)
- [Tretinoin co-treated with Arsenic Trioxide] results in increased expression of TKT mRNA (PMID 15894607)
- [sodium arsenite co-treated with Tretinoin] results in increased expression of TMED2 protein (PMID 39571964)
- [Tretinoin co-treated with Arsenic Trioxide] results in decreased expression of TMEM243 mRNA (PMID 15894607)
- [Tretinoin co-treated with Paclitaxel] results in decreased expression of TNF protein (PMID 18098270)
- Tretinoin promotes the reaction [Lipopolysaccharides results in increased expression of TNF mRNA] (PMID 17253143)
- Tretinoin promotes the reaction [Lipopolysaccharides results in increased expression of TNF protein] (PMID 17253143)
- [Tretinoin co-treated with Zoledronic Acid] results in increased expression of TNFRSF10B mRNA (PMID 20349282)
- [Tretinoin co-treated with Zoledronic Acid] results in increased expression of TNFRSF12A mRNA (PMID 20349282)
- [Tretinoin co-treated with Zoledronic Acid] results in increased expression of TNFRSF1A mRNA (PMID 20349282)
- Thiophenes analog promotes the reaction [Tretinoin results in increased expression of TNFSF10 mRNA] (PMID 16140955)
- [Tretinoin co-treated with Arsenic Trioxide] results in decreased expression of TNFSF11 mRNA (PMID 15894607)
- [sodium arsenite co-treated with Tretinoin] results in increased expression of TOMM5 protein (PMID 39571964)
- [Tretinoin co-treated with Zoledronic Acid] results in decreased expression of TP53 protein (PMID 20349282)
- Tretinoin inhibits the reaction [Cisplatin results in increased acetylation of TP53 protein] (PMID 21532991)
- Tretinoin inhibits the reaction [[Copper binds to Isatin binds to trimethylenediamine] which results in increased expression of TP53 protein] (PMID 17327230)
- Tretinoin inhibits the reaction [geldanamycin affects the localization of TP53 protein] (PMID 17293044)
- Tretinoin results in increased ubiquitination of and results in increased degradation of TP53 protein (PMID 16740359)
- [Tretinoin results in increased uptake of Glucose] inhibits the reaction [bis((2-oxindol-3-ylimino)-2-(2-aminoethyl)pyridine-N,N')copper(II) results in increased expression of TP53 protein] (PMID 21548882)
- Vorinostat inhibits the reaction [Tretinoin inhibits the reaction [Cisplatin results in increased acetylation of TP53 protein]] (PMID 21532991)
- [sodium arsenite co-treated with Tretinoin] results in increased expression of TPM1 protein (PMID 39571964)
- [sodium arsenite co-treated with Tretinoin] results in increased expression of TPM4 protein (PMID 39571964)
- [Tretinoin co-treated with Arsenic Trioxide] results in increased expression of TRIB3 protein (PMID 32929351)
- [sodium arsenite co-treated with Tretinoin] results in decreased expression of TRIM25 protein (PMID 39571964)
- [Tretinoin co-treated with Ascorbic Acid] results in decreased expression of TRIP10 mRNA (PMID 16443354)
- [Tretinoin co-treated with Arsenic Trioxide] results in decreased expression of TRRAP protein (PMID 15894607)
- [Tretinoin co-treated with Arsenic Trioxide] results in decreased expression of TSC22D3 mRNA (PMID 15894607)
- [Tretinoin co-treated with Arsenic Trioxide] results in increased expression of TTLL7 mRNA (PMID 15894607)
- [sodium arsenite co-treated with Tretinoin] results in increased expression of TUBB protein (PMID 39571964)
- [anatoxin a co-treated with Tretinoin] affects the expression of TUBB3 protein (PMID 38070836)
- Tretinoin promotes the reaction [ZMYND8 protein binds to TUBB3 gene] (PMID 26655721)
- Tretinoin promotes the reaction [ZMYND8 protein binds to TUBB3 promoter] (PMID 26655721)
- ZMYND8 protein affects the reaction [Tretinoin results in increased expression of TUBB3 mRNA] (PMID 26655721)
- [sodium arsenite co-treated with Tretinoin] results in decreased expression of TXNL1 protein (PMID 39571964)
- [sodium arsenite co-treated with Tretinoin] results in decreased expression of TXNL4A protein (PMID 39571964)
- [Tretinoin co-treated with Ascorbic Acid] results in decreased expression of UBE2A mRNA (PMID 16443354)
- 2-bromopalmitate promotes the reaction [Tretinoin results in increased expression of UBE2L1 mRNA] (PMID 30076181)
- [Tretinoin co-treated with Arsenic Trioxide] results in increased expression of UBE2L6 mRNA (PMID 15894607)
- [sodium arsenite co-treated with Tretinoin] results in decreased expression of UBE2O protein (PMID 39571964)
- [sodium arsenite co-treated with Tretinoin] results in decreased expression of UBLCP1 protein (PMID 39571964)
- [Tretinoin co-treated with Arsenic Trioxide] results in decreased expression of UIMC1 mRNA (PMID 15894607)
- Tretinoin inhibits the reaction [[Chir 99021 co-treated with 4-(5-benzo(1,3)dioxol-5-yl-4-pyridin-2-yl-1H-imidazol-2-yl)benzamide] results in increased expression of UNCX mRNA] (PMID 31711903)
- [sodium arsenite co-treated with Tretinoin] results in increased expression of USP15 protein (PMID 39571964)
- USP18 protein affects the susceptibility to Tretinoin (PMID 20935222)
- [sodium arsenite co-treated with Tretinoin] results in increased expression of VAMP2 protein (PMID 39571964)
- [Tretinoin co-treated with Arsenic Trioxide] results in increased expression of VAV1 mRNA (PMID 15894607)
- [Tretinoin co-treated with Ascorbic Acid] results in decreased expression of VCAM1 mRNA (PMID 16443354)
- Tretinoin promotes the reaction [salvin results in increased expression of VDR protein] (PMID 11504768)
- Acetylcysteine inhibits the reaction [[Tretinoin co-treated with Tetradecanoylphorbol Acetate] results in increased secretion of VEGFA protein] (PMID 19910455)
- Dactinomycin inhibits the reaction [Tretinoin results in increased expression of VEGFA mRNA] (PMID 16386082)
- [Tretinoin co-treated with Tetradecanoylphorbol Acetate] results in increased expression of VEGFA mRNA (PMID 19910455)
- [Tretinoin co-treated with Tetradecanoylphorbol Acetate] results in increased expression of VEGFA protein (PMID 19910455)
- [Tretinoin co-treated with Tetradecanoylphorbol Acetate] results in increased secretion of VEGFA protein modified form (PMID 19910455)
- [sodium arsenite co-treated with Tretinoin] results in increased expression of VGF protein (PMID 39571964)
- Arsenic Trioxide promotes the reaction [Tretinoin results in decreased expression of VIM mRNA] (PMID 30093655)
- [sodium arsenite co-treated with Tretinoin] results in increased expression of VIM protein (PMID 39571964)
- [Tretinoin co-treated with Alitretinoin] results in decreased expression of VIM mRNA (PMID 31634547)
- [Tretinoin co-treated with tributyltinisothiocyanate] results in decreased expression of VIM mRNA (PMID 31634547)
- [Tretinoin co-treated with triphenyltin analog] results in decreased expression of VIM mRNA (PMID 31634547)
- [Tretinoin co-treated with triphenyltin chloride] results in decreased expression of VIM mRNA (PMID 31634547)
- Tretinoin promotes the reaction [Alitretinoin results in decreased expression of VIM protein] (PMID 31634547)
- Tretinoin promotes the reaction [Arsenic Trioxide results in decreased expression of VIM mRNA] (PMID 30093655)
- Tretinoin promotes the reaction [tributyltinisothiocyanate results in decreased expression of VIM protein] (PMID 31634547)
- Tretinoin promotes the reaction [tributyltin results in decreased expression of VIM mRNA] (PMID 31634547)
- Tretinoin promotes the reaction [tributyltin results in decreased expression of VIM protein] (PMID 30806631, 31634547)
- Tretinoin promotes the reaction [triphenyltin analog results in decreased expression of VIM protein] (PMID 31634547)
- Tretinoin promotes the reaction [triphenyltin chloride results in decreased expression of VIM protein] (PMID 30806631, 31634547)
- [sodium arsenite co-treated with Tretinoin] results in decreased expression of VPS26B protein (PMID 39571964)
- [sodium arsenite co-treated with Tretinoin] results in increased expression of VPS37C protein (PMID 39571964)
- [sodium arsenite co-treated with Tretinoin] results in decreased expression of VPS72 protein (PMID 39571964)
- [Tretinoin co-treated with Ascorbic Acid] results in decreased expression of VRK1 mRNA (PMID 16443354)
- [Chir 99021 co-treated with 4-(5-benzo(1,3)dioxol-5-yl-4-pyridin-2-yl-1H-imidazol-2-yl)benzamide co-treated with Tretinoin] results in increased expression of WNT3A mRNA (PMID 31711903)
- [Chir 99021 co-treated with 4-(5-benzo(1,3)dioxol-5-yl-4-pyridin-2-yl-1H-imidazol-2-yl)benzamide co-treated with Tretinoin] results in increased expression of WNT5A mRNA (PMID 31711903)
- XAB2 protein results in decreased susceptibility to Tretinoin (PMID 17283134)
- Tretinoin promotes the reaction [Rosiglitazone results in decreased expression of XIAP mRNA] (PMID 19467017, 19731824)
- [sodium arsenite co-treated with Tretinoin] results in decreased expression of YRDC protein (PMID 39571964)
- [sodium arsenite co-treated with Tretinoin] results in decreased expression of YY1 protein (PMID 39571964)
- [sodium arsenite co-treated with Tretinoin] results in increased expression of ZC2HC1A protein (PMID 39571964)
- Arsenic Trioxide promotes the reaction [Tretinoin results in decreased expression of ZEB1 mRNA] (PMID 30093655)
- Tretinoin promotes the reaction [Arsenic Trioxide results in decreased expression of ZEB1 mRNA] (PMID 30093655)
- [Tretinoin co-treated with Arsenic Trioxide] results in decreased expression of ZNF224 protein (PMID 15894607)
- [Tretinoin co-treated with Arsenic Trioxide] results in increased expression of ZNF28 protein (PMID 15894607)
- [Tretinoin co-treated with Arsenic Trioxide] results in decreased expression of ZNF383 mRNA (PMID 15894607)

Effects on cell and tissue processes:
- Aluminum Hydroxide promotes the reaction [[BDNF protein co-treated with Tretinoin] results in decreased acetylcholine secretion], in Bone Marrow, Cell Line, Tumor (PMID 37989595)
- [BDNF protein co-treated with Tretinoin] results in decreased acetylcholine secretion, in Bone Marrow, Cell Line, Tumor (PMID 37989595)
- Coconut Oil inhibits the reaction [Aluminum Hydroxide promotes the reaction [[BDNF protein co-treated with Tretinoin] results in decreased acetylcholine secretion]], in Bone Marrow, Cell Line, Tumor (PMID 37989595)
- [BDNF protein co-treated with Tretinoin co-treated with Aluminum] results in increased acetylcholinesterase activity, in Bone Marrow, Cell Line, Tumor (PMID 37989595)
- [BDNF protein co-treated with Tretinoin] results in increased acetylcholinesterase activity, in Bone Marrow, Cell Line, Tumor (PMID 37989595)
- Coconut Oil inhibits the reaction [[BDNF protein co-treated with Tretinoin co-treated with Aluminum] results in increased acetylcholinesterase activity], in Bone Marrow, Cell Line, Tumor (PMID 37989595)
- Tretinoin promotes the reaction [GSK2879552 results in increased activation of cysteine-type endopeptidase activity involved in apoptotic process], in Cell Line, Tumor (PMID 30514804)
- FN1 protein inhibits the reaction [[ITGAV protein binds to ITGB1 protein] promotes the reaction [Tretinoin results in increased anoikis]], in Hepatocytes, Cell Line, Tumor (PMID 11718225)
- FN1 protein inhibits the reaction [Tretinoin results in increased anoikis], in Hepatocytes, Cell Line, Tumor (PMID 11718225)
- [ITGAV protein binds to ITGB1 protein] promotes the reaction [Tretinoin results in increased anoikis], in Hepatocytes, Cell Line, Tumor (PMID 11718225)
- Tretinoin results in increased anoikis, in Hepatocytes, Cell Line, Tumor (PMID 11718225)
- Aluminum Hydroxide promotes the reaction [[BDNF protein co-treated with Tretinoin] results in decreased antioxidant activity], in Bone Marrow, Cell Line, Tumor (PMID 37989595)
- [BDNF protein co-treated with Tretinoin] results in decreased antioxidant activity, in Bone Marrow, Cell Line, Tumor (PMID 37989595)
- Coconut Oil inhibits the reaction [Aluminum Hydroxide promotes the reaction [[BDNF protein co-treated with Tretinoin] results in decreased antioxidant activity]], in Bone Marrow, Cell Line, Tumor (PMID 37989595)
- Coconut Oil inhibits the reaction [[BDNF protein co-treated with Tretinoin] results in decreased antioxidant activity], in Bone Marrow, Cell Line, Tumor (PMID 37989595)
- dihydrolipoic acid inhibits the reaction [[Tretinoin co-treated with BDNF protein co-treated with Aluminum Hydroxide] results in decreased antioxidant activity], in Bone Marrow, Cell Line, Tumor (PMID 37409350)
- dihydrolipoic acid inhibits the reaction [[Tretinoin co-treated with BDNF protein] results in decreased antioxidant activity], in Bone Marrow, Cell Line, Tumor (PMID 37409350)
- [Tretinoin co-treated with BDNF protein co-treated with Aluminum Hydroxide] results in decreased antioxidant activity, in Bone Marrow, Cell Line, Tumor (PMID 37409350)
- [Tretinoin co-treated with BDNF protein] results in decreased antioxidant activity, in Bone Marrow, Cell Line, Tumor (PMID 37409350)
- [1,5-dihydroxyisoquinoline co-treated with Tretinoin] results in increased apoptotic DNA fragmentation, in Neutrophils (PMID 10713328)
- [alpha-Tocopherol co-treated with Tretinoin] results in increased apoptotic DNA fragmentation, in Myeloid Cells, Tumor Cells, Cultured (PMID 17874176)
- [Colchicine co-treated with Tretinoin] results in increased apoptotic DNA fragmentation, in Brain, Cell Line, Tumor (PMID 8135827)
- Cycloheximide inhibits the reaction [[Colchicine co-treated with Tretinoin] results in increased apoptotic DNA fragmentation], in Brain, Cell Line, Tumor (PMID 8135827)
- [Sodium Selenite co-treated with Tretinoin] results in increased apoptotic DNA fragmentation, in Granulocyte Precursor Cells, Cell Line, Tumor (PMID 12667344)
- [Tretinoin co-treated with Paclitaxel] results in increased apoptotic DNA fragmentation, in Neuroglia, Cell Line, Tumor (PMID 17701358)
- Tretinoin results in increased apoptotic DNA fragmentation, in Retina, Cell Line, Tumor (PMID 12795836)
- [1,5-dihydroxyisoquinoline co-treated with Tretinoin] results in increased apoptotic process, in Neutrophils (PMID 10713328)
- acetyl-aspartyl-glutamyl-valyl-aspartal inhibits the reaction [Tretinoin results in increased apoptotic process], in Neural Plate, Cell Line, Tumor (PMID 14519626)
- Acetylcysteine inhibits the reaction [Tretinoin results in increased apoptotic process], in Lymphoid Tissue, Cell Line, Tumor (PMID 20507312)
- [alpha-Tocopherol co-treated with Tretinoin] results in increased apoptotic process, in Myeloid Cells, Tumor Cells, Cultured (PMID 17874176)
- BCL2 protein inhibits the reaction [Tretinoin promotes the reaction [Cisplatin results in increased apoptotic process]], in Ovary, Cell Line, Tumor (PMID 12012012)
- BCL2 protein inhibits the reaction [Tretinoin results in increased apoptotic process], in B-Lymphocytes, Cell Line (PMID 8891335)
- BCL2 protein inhibits the reaction [Tretinoin results in increased apoptotic process], in Myeloid Cells, Cell Line (PMID 8891335)
- BCL2 protein inhibits the reaction [Tretinoin results in increased apoptotic process], in Neurons, Cell Line, Tumor (PMID 16568081)
- BCL2 protein inhibits the reaction [[Troglitazone co-treated with Tretinoin] results in increased apoptotic process], in Mammary Glands, Human, Cell Line, Tumor (PMID 9671760)
- benzyloxycarbonyl-leucyl-glutamyl-histidyl-aspartic acid fluoromethyl ketone inhibits the reaction [Tretinoin results in increased apoptotic process], in B-Lymphocytes, Tumor Cells, Cultured (PMID 12431242)
- [Calcitriol co-treated with Tretinoin] results in increased apoptotic process, in Neutrophils (PMID 10713328)
- [Colchicine co-treated with Tretinoin] results in increased apoptotic process, in Brain, Cell Line, Tumor (PMID 8135827)
- CSF3 protein inhibits the reaction [Tretinoin results in increased apoptotic process], in Myeloid Cells, Cell Line (PMID 16003389)
- Curcumin inhibits the reaction [Tretinoin results in increased apoptotic process], in Retina, Cell Line, Tumor (PMID 12795836)
- Cyclosporine inhibits the reaction [Tretinoin results in increased apoptotic process], in B-Lymphocytes, Cell Line (PMID 8891335)
- ethyl 2-amino-6-bromo-4-(1-cyano-2-ethoxy-2-oxoethyl)-4H-chromene-3-carboxylate promotes the reaction [Tretinoin results in increased apoptotic process], in Neurons, Cell Line, Tumor (PMID 16568081)
- [Gemcitabine co-treated with Tretinoin] results in increased apoptotic process, in Pancreas, Cell Line, Tumor (PMID 11590323)
- [IDH1 protein affects the susceptibility to Tretinoin] which affects apoptotic process, in HL-60 Cells (PMID 26951332)
- [IDH1 protein affects the susceptibility to Tretinoin] which affects apoptotic process, in Blood, Cell Line, Tumor (PMID 26951332)
- [IFNG protein co-treated with Tretinoin] results in increased apoptotic process, in Neuroglia, Cell Line, Tumor (PMID 16947022)
- IL2RA protein promotes the reaction [Tretinoin results in decreased apoptotic process], in T-Lymphocytes (PMID 14978018)
- leptomycin B inhibits the reaction [Tretinoin results in increased apoptotic process], in Mammary Glands, Human, Cell Line, Tumor (PMID 14592536)
- [[Melatonin co-treated with Tretinoin] results in increased activity of RARA protein] which results in increased apoptotic process, in Mammary Glands, Human, Cell Line, Tumor (PMID 10965999)
- MGAT5 protein inhibits the reaction [Tretinoin results in increased apoptotic process], in Hepatocytes, Cell Line, Tumor (PMID 16411021, 17031849)
- N-(2-(4-bromocinnamylamino)ethyl)-5-isoquinolinesulfonamide inhibits the reaction [[Colchicine co-treated with Tretinoin] results in increased apoptotic process], in Brain, Cell Line, Tumor (PMID 8135827)
- NR4A1 mRNA promotes the reaction [Tretinoin results in increased apoptotic process], in Stomach, Cell Line, Tumor (PMID 14592536)
- NR4A1 mRNA promotes the reaction [Tretinoin results in increased apoptotic process], in Mammary Glands, Human, Cell Line, Tumor (PMID 14592536)
- Ro 41-5253 inhibits the reaction [Tretinoin results in decreased apoptotic process], in T-Lymphocytes, Cells, Cultured (PMID 14978018)
- Ro 41-5253 inhibits the reaction [Tretinoin results in increased apoptotic process], in Lymphoid Tissue, Cell Line, Tumor (PMID 20507312)
- Ro 41-5253 inhibits the reaction [Tretinoin results in increased apoptotic process], in B-Lymphocytes, Tumor Cells, Cultured (PMID 9342185)
- SB 203580 inhibits the reaction [Tretinoin results in increased apoptotic process], in Esophagus, Epithelium, Cell Line, Tumor (PMID 16935849)
- [Sodium Selenite co-treated with Tretinoin] results in increased apoptotic process, in Granulocyte Precursor Cells, Cell Line, Tumor (PMID 12667344)
- Tacrolimus inhibits the reaction [Tretinoin results in increased apoptotic process], in B-Lymphocytes, Cell Line (PMID 8891335)
- [Tretinoin affects the localization of [NR4A1 protein binds to RXRA protein]] which results in increased apoptotic process, in Mammary Glands, Human, Cell Line, Tumor (PMID 14592536)
- [Tretinoin co-treated with ALK gene mutant form] results in increased apoptotic process, in Neurons, Cell Line, Tumor (PMID 20576349)
- [Tretinoin co-treated with Clozapine] results in increased apoptotic process, in HL-60 Cells (PMID 27368152)
- [Tretinoin co-treated with Fluorouracil] results in increased apoptotic process, in Colon, Cell Line, Tumor (PMID 18304466)
- [Tretinoin co-treated with Glucose] results in increased apoptotic process, in HL-60 Cells (PMID 9448740)
- [Tretinoin co-treated with HDAC3 protein] affects apoptotic process, in Spleen, Blood, Cell Line, Tumor (PMID 36894687)
- [Tretinoin co-treated with IFNG protein] results in increased apoptotic process, in Neuroglia, Cell Line, Tumor (PMID 17960384)
- [Tretinoin co-treated with Melatonin] results in increased apoptotic process, in Mammary Glands, Human, Cell Line, Tumor (PMID 9649124)
- [Tretinoin co-treated with Mitomycin] results in increased apoptotic process, in Colon, Cell Line, Tumor (PMID 18304466)
- [Tretinoin co-treated with Paclitaxel] results in increased apoptotic process, in Neuroglia, Cell Line, Tumor (PMID 17701358)
- [Tretinoin co-treated with PML gene mutant form] results in increased apoptotic process, in Myeloid Cells, Cell Line, Tumor (PMID 8703836)
- [Tretinoin co-treated with Protons] results in increased apoptotic process, in HL-60 Cells (PMID 9448740)
- [Tretinoin co-treated with RARA gene mutant form] results in increased apoptotic process, in Myeloid Cells, Cell Line, Tumor (PMID 8703836)
- [Tretinoin co-treated with RGFP966] results in increased apoptotic process, in Blood, Tumor Cells, Cultured (PMID 36894687)
- [Tretinoin co-treated with romidepsin] results in increased apoptotic process, in Blood, Tumor Cells, Cultured (PMID 36894687)
- [Tretinoin co-treated with romidepsin] results in increased apoptotic process, in Blood, Cell Line, Tumor (PMID 36894687)
- Tretinoin inhibits the reaction [CD 437 results in increased apoptotic process], in Skin, Cell Line, Tumor (PMID 11147811)
- Tretinoin inhibits the reaction [Cisplatin results in increased apoptotic process], in Mammary Glands, Human, Epithelial Cells, Cells, Cultured (PMID 10750663)
- Tretinoin inhibits the reaction [Etoposide results in increased apoptotic process], in Mammary Glands, Human, Epithelial Cells, Cells, Cultured (PMID 10750663)
- Tretinoin inhibits the reaction [perfluorooctanoic acid results in increased apoptotic process], in Granulosa Cells, Cell Line (PMID 32971237)
- Tretinoin inhibits the reaction [perfluorooctanoic acid results in increased apoptotic process], in Granulosa Cells, Cells, Cultured (PMID 32971237)
- Tretinoin inhibits the reaction [TNF protein results in increased apoptotic process], in HL-60 Cells (PMID 11470254)
- Tretinoin promotes the reaction [2-(4-morpholinyl)-8-phenyl-4H-1-benzopyran-4-one results in increased apoptotic process], in Megakaryocytes, Cell Line, Tumor (PMID 14628071)
- Tretinoin promotes the reaction [Arsenic Trioxide results in increased apoptotic process], in HL-60 Cells (PMID 11775865)
- Tretinoin promotes the reaction [Arsenic Trioxide results in increased apoptotic process], in Mammary Glands, Human, Cell Line, Tumor (PMID 16237756)
- Tretinoin promotes the reaction [Arsenic Trioxide results in increased apoptotic process], in Lung, Cell Line, Tumor (PMID 16237756)
- Tretinoin promotes the reaction [Arsenic Trioxide results in increased apoptotic process], in Hep G2 Cells (PMID 16237756)
- Tretinoin promotes the reaction [Arsenic Trioxide results in increased apoptotic process], in Leukocytes, Cell Line, Tumor (PMID 16572199)
- Tretinoin promotes the reaction [Cisplatin results in increased apoptotic process], in Ovary, Cell Line, Tumor (PMID 12012012, 9815594)
- Tretinoin promotes the reaction [Cisplatin results in increased apoptotic process], in Epithelium, Cell Line, Tumor (PMID 9815594)
- Tretinoin promotes the reaction [D-65476 results in increased apoptotic process], in Granulocyte Precursor Cells, Cell Line, Tumor (PMID 16473406)
- Tretinoin promotes the reaction [Docetaxel results in increased apoptotic process], in Mammary Glands, Human, Cell Line, Tumor (PMID 14724571)
- Tretinoin promotes the reaction [Docetaxel results in increased apoptotic process], in Prostate, Cell Line, Tumor (PMID 14724571)
- Tretinoin promotes the reaction [Doxorubicin results in increased apoptotic process], in Leukocytes, Cell Line, Tumor (PMID 16572199)
- Tretinoin promotes the reaction [Imatinib Mesylate results in increased apoptotic process], in Eosinophils, Cell Line, Tumor (PMID 17915318)
- Tretinoin promotes the reaction [(+)-JQ1 compound results in increased apoptotic process], in Mast Cells, Cell Line, Tumor (PMID 26055303)
- Tretinoin promotes the reaction [Paclitaxel results in increased apoptotic process], in Leukocytes, Cell Line, Tumor (PMID 16572199)
- Tretinoin promotes the reaction [Paclitaxel results in increased apoptotic process], in Neuroglia, Cell Line, Tumor (PMID 18098270)
- Tretinoin promotes the reaction [RGFP966 results in increased apoptotic process], in Blood, Cell Line, Tumor (PMID 36894687)
- Tretinoin promotes the reaction [RGFP966 results in increased apoptotic process], in Spleen, Blood, Cell Line, Tumor (PMID 36894687)
- Tretinoin promotes the reaction [Rosiglitazone results in increased apoptotic process], in Myeloid Cells, Cell Line, Tumor (PMID 19731824)
- Tretinoin results in decreased apoptotic process, in Hematopoietic Stem Cells, Cells, Cultured (PMID 12100164)
- Tretinoin results in decreased apoptotic process, in T-Lymphocytes, Cells, Cultured (PMID 14978018)
- [Tretinoin results in decreased expression of BCL2 protein] which results in increased apoptotic process, in Neurons, Cell Line, Tumor (PMID 16568081)
- [Tretinoin results in increased activity of CASP3 protein] which results in increased apoptotic process, in B-Lymphocytes, Tumor Cells, Cultured (PMID 12431242)
- Tretinoin results in increased apoptotic process, in Bone Marrow, Myeloid Cells, Cell Line, Tumor (PMID 10721769)
- Tretinoin results in increased apoptotic process, in Blood, Cell Line, Tumor (PMID 11779429, 28961318)
- Tretinoin results in increased apoptotic process, in Leukocytes, Cell Line, Tumor (PMID 15868907)
- Tretinoin results in increased apoptotic process, in HL-60 Cells (PMID 14535836, 15868907, 28961318)
- Tretinoin results in increased apoptotic process, in B-Lymphocytes, Cell Line (PMID 8891335)
- Tretinoin results in increased apoptotic process, in Myeloid Cells, Cell Line (PMID 16003389)
- Tretinoin results in increased apoptotic process, in Myeloid Cells, Tumor Cells, Cultured (PMID 11154976, 15621810, 9107100)
- Tretinoin results in increased apoptotic process, in Mammary Glands, Human, Endothelial Cells, Cell Line, Transformed (PMID 10750663)
- Tretinoin results in increased apoptotic process, in Mammary Glands, Human, Cell Line, Tumor (PMID 10750663, 12213221, 14592536)
